Thrap3 (MGI:MGI:2442637)
GO-CAM causal activity model. Organism: Mus musculus.

Annotated activities:
- Thrap3 acts causally upstream of or within transcription by RNA polymerase II [curator inference: PMID 12093747]
- Thrap3 acts causally upstream of or within positive regulation of transcription by RNA polymerase II [sequence orthology: GO_REF:0000008]
- Thrap3 has transcription coactivator activity [sequence orthology: GO_REF:0000008]
Other statements:
- Thrap3 (part of mediator complex) [direct assay: PMID 15340084]